Type: small molecule
Organism: Homo sapiens

Curated causal relations that act on it:
1. HADH (Hydroxyacyl-coenzyme A dehydrogenase, mitochondrial) up-regulates the quantity of [this small molecule] by chemical modification.
  Evidence (PMID 16176262; Homo sapiens): 3-Hydroxyacyl-CoA dehydrogenase (HAD) functions in mitochondrial fatty acid beta-oxidation by catalyzing the oxidation of straight chain 3-hydroxyacyl-CoAs.
2. (S)-3-hydroxyoctanoyl-CoA (small molecule) up-regulates the quantity of [this small molecule] as its precursor.
  Evidence (PMID 16176262; Homo sapiens): 3-Hydroxyacyl-CoA dehydrogenase (HAD) functions in mitochondrial fatty acid beta-oxidation by catalyzing the oxidation of straight chain 3-hydroxyacyl-CoAs.
3. Trifunctional enzyme (complex: HADHA, HADHB) down-regulates the quantity of [this small molecule] by chemical modification.
  Evidence (PMID 29551309; Homo sapiens): The second step in the β-oxidation of fatty acids is the hydration of the trans-double bond to generate a 3-l-hydroxyacyl-coA ester, catalyzed by enoyl-coA hydratase. In the third step, 3-l-hydroxyacyl-coA dehydrogenase catalyzes the oxidation of the 3-l-hydroxyacyl-coA ester to a 3-ketoacyl-coA intermediate while NADH is generated from NAD+. The fourth and final step is the thiolytic cleavage of the chain by a ketothiolase, generating acetyl-coA and a fatty-acyl-coA two carbon atoms shorter. This shortened acyl-coA ester may start again the oxidation cycle. (Fig. 3) In humans, a single enzyme catalyzes the three last steps in the β-oxidation of long-chain fatty acids, the mitochondrial trifunctional protein (MTP) complex

Regulated entity: 3-oxooctanoyl-CoA
Identifier: CHEBI:28264